# rad60

Organism: Schizosaccharomyces pombe
Source: Gene Ontology annotations (PomBase)

Targets (1):
- nse2 (SPAC16A10.06c), Smc5-6 complex non-SMC SUMO ligase subunit Nse2: target of SUMO ligase regulator activity, experiment, PMID 19363481

Regulator gene: SPBC1921.02, DNA repair protein, SUMO-related Rad60
